JURGEN_CAT4_EARLY_STEM_UP
Arabidopsis thaliana, PlantGSEA

Cat 4 (early up) in stem expression cluster (Arabidopsis) (TableS4 PubmedID:15918878)

Collection: Literature

Genes (75):
- ABF4 (ABRE binding factor 4)
- ARF4 (auxin response factor 4)
- ASIL1 (6B-interacting protein 1-like 1)
- AT1G05805 (basic helix-loop-helix (bHLH) DNA-binding superfamily protein)
- AT1G18470 (Transmembrane Fragile-X-F-associated protein)
- AT1G26800 (RING/U-box superfamily protein)
- AT1G68670 (myb-like transcription factor family protein)
- AT1G71520 (Integrase-type DNA-binding superfamily protein)
- AT1G72010 (TCP family transcription factor)
- AT1G74410 (RING/U-box superfamily protein)
- AT2G25990 (uncharacterized protein)
- AT2G40620 (Basic-leucine zipper (bZIP) transcription factor family protein)
- AT3G02340 (RING/U-box superfamily protein)
- AT3G16280 (Integrase-type DNA-binding superfamily protein)
- AT4G16190 (Papain family cysteine protease)
- AT4G26580 (RING/U-box superfamily protein)
- AT5G07580 (ethylene-responsive transcription factor)
- AT5G38895 (RING/U-box superfamily protein)
- AT5G42200 (RING/U-box superfamily protein)
- AT5G47390 (myb-like transcription factor family protein)
- AT5G61590 (Integrase-type DNA-binding superfamily protein)
- AT5G66070 (RING/U-box superfamily protein)
- bZIP70 (basic leucine-zipper 70)
- BZIP9 (basic leucine zipper 9)
- BZO2H1 (bZIP transcription factor family protein)
- DEAR3 (DREB and EAR motif protein 3)
- ERF1 (ethylene response factor 1)
- ERF14 (Ethylene-responsive element binding factor 14)
- ERF4 (ethylene responsive element binding factor 4)
- ERF8 (ethylene response factor 8)
- FRU (FER-like regulator of iron uptake)
- GRF7 (growth-regulating factor 7)
- HAT9 (Homeobox-leucine zipper protein family)
- HB-2 (homeobox protein 2)
- HB-7
- HBI1 (basic helix-loop-helix (bHLH) DNA-binding superfamily protein)
- HRS1 (myb-like transcription factor family protein)
- HSFA2 (heat shock transcription factor A2)
- HSFA8 (heat shock transcription factor A8)
- HSFC1 (heat shock transcription factor C1)
- HSL1
- IDD11 (indeterminate(ID)-domain 11)
- KNAT7 (homeobox knotted-like protein)
- LAS (GRAS family transcription factor)
- MYB116 (myb domain protein 116)
- MYB32 (myb domain protein 32)
- MYB43 (myb domain protein 43)
- MYB59 (myb domain protein 59)
- MYB63 (myb domain protein 63)
- MYB77 (myb domain protein 77)
- MYB79 (myb domain protein 79)
- NAC038 (NAC domain containing protein 38)
- NAC041 (NAC domain containing protein 41)
- NF-YB2 (nuclear factor Y, subunit B2)
- NGA2 (AP2/B3-like transcriptional factor family protein)
- PAN (bZIP transcription factor family protein)
- PCL1 (Homeodomain-like superfamily protein)
- PHR1
- RAP2.2 (uncharacterized protein)
- RAP2.4 (uncharacterized protein)
- RGA1 (GRAS family transcription factor family protein)
- RHA1
- RR2 (response regulator 2)
- SCL1 (SCARECROW-like 1)
- SHP1 (K-box region and MADS-box transcription factor family protein)
- SHP2 (K-box region and MADS-box transcription factor family protein)
- SPL7 (squamosa promoter binding protein-like 7)
- STZ (salt tolerance zinc finger)
- TGA1 (bZIP transcription factor family protein)
- TGA7 (bZIP transcription factor family protein)
- VIP1 (VIRE2-interacting protein 1)
- WRKY2 (WRKY DNA-binding protein 2)
- WRKY71 (WRKY DNA-binding protein 71)
- ZFP2 (zinc finger protein 2)
- ZFP6 (zinc finger protein 6)
